MNXR165049: reaction in the MetaNetX namespace

Reaction: NADH + 6-chloro-3-hydroxypyridine-2,5-dione + 2 H(+) = 6-chloropyridine-2,3,5-triol + NAD(+)
Mass and charge balanced.

The same reaction in each source database:
- MetaCyc RXN-20728: 6-chloropyridine-2,3,5-triol + NAD+ <= 6-chloro-3-hydroxypyridine-2,5-dione + NADH + H+
